Spermatocyte depletion leads to Testicular atrophy
Key event relationship 1734, AOP-Wiki
Upstream event: Spermatocyte depletion
Downstream event: Testicular atrophy

Taxa (evidence): Mus musculus (high), Rattus norvegicus (high)
Life stages: Adult, reproductively mature (high)
Sex: Male (high)

Part of:
- Histone deacetylase inhibition leading to testicular atrophy (AOP 212)

Description:
Spermatocyte depletion leads to testicular atrophy with a decrease in size. The spermatocyte depletion is involved in testicular atrophy and testicular toxicity [Chapin et al., 1984]. There are different insults that can induce spermatocyte depletion and consequently testicular atrophy.

Biological plausibility:
Spermatocyte depletion caused by apoptosis leads to testicular atrophy. Apoptosis is a basic biological phenomenon in which the cells are controlled through the deletion and turnover in the atrophy of various tissues and organs as well as in tumor regression [Kerr et al., 1972].

Empirical evidence:
2-methoxyethanol (ME) or its major metabolite, methoxyacetic acid (MAA), an HDAC inhibitor, induced spermatocyte depletion and testicular atrophy [Beattie et al., 1984].

Uncertainties and inconsistencies:
Spermatogonial stem cell self-renewal and spermatocyte meiosis are regulated by Sertoli cell signaling, which suggests that various pathways in spermatocytes or spermatogonia are involved in the spermatocyte deletion and testis atrophy/weight loss [Chen et al., 2015].

Quantitative understanding:
The sperm count, as well as motility and morphology, were decreased in mice [Abedi et al., 2017]. Exposures with hydroxyurea decreased the early pachtene spermatocytes on days 5 and 10, and induced testicular atrophy [Wiger et al., 1995]. The ratio between self-renewal and differentiation of the spermatogonial stem cells is regulated by glial cell line-derived neurotrophic factor produced by Sertoli cells [de Rooij et al., 2001]. The development of the spermatogenic cell lineage is strictly regulated with 12 epithelial stages, in which G1 arrest is involved [de Rooij, 1998].

Taxonomic applicability:
The relationship between spermatocyte depletion and testicular toxicity is likely well conserved between species.
- ME and MAA induced spermatocyte depletion and testicular atrophy in rats (Rattus norvegicus) [Beattie et al., 1984].
- Ethylene glycol monomethyl ether induced depletion of late spermatocytes and testicular atrophy in F344 rat (Rattus norvegicus) [Chapin et al., 1984].
- The epididymal tubules of rats with testicular degeneration had low sperm density (Rattus norvegicus) [Lee et al., 1993].
- Hydroxyurea induced spermatocyte reduction and testicular atrophy (Mus musculus) [Wiger et al., 1995].

References:
Abedi, N. et al. (2017), "Short and long term effects of different doses of paracetamol on sperm parameters and DNA integrity in mice", Middle East Fertility Society Journal 22:323-328
Beattie, P.J. et al. (1984), "The effect of 2-methoxyethanol and methoxyacetic acid on Sertoli cell lactate production and protein synthesis in vitro", Toxicol Appl Pharmacol 76:56-61
Chapin, R.E. et al. (1984), "The effects of ethylene glycol monomethyl ether on testicular histology in F344 rats", J Andro 5:369-380
Chen, S. and Liu, Y. (2015), "Regulation of spermatogonial stem cell self-renewal and spermatocyte meiosis by Sertoli cell signaling", Reproduction 149:R159-R167
de Rooij, D.G. et al. (2001), "Proliferation and differentiation of spermatogonial stem cells", Reproduction 121:347-354
de Rooij, D.G. (1998), "Stem cells in the testis", Int J Exp Path 79:67-80
Kerr, J.F.R. et al. (1972), "Apoptosis: a basic biological phenomenon with wide-ranging implications in tissue kinetics", Br J Cancer 26:239-257
Lee, K.P. et al. (1993), "Testicular degeneration and spermatid retention in young male rats", Toxicol Pathol 21:292-302
Wiger, R. et al. (1995), "Effects of acetaminophen and hydroxyurea on spermatogenesis and sperm chromatin structure in laboratory mice", Reprod Toxicol 9:21-33